SIP3 (SGD:S000005201)
GO-CAM causal activity model. Organism: Saccharomyces cerevisiae S288C.

Annotated activities:
- SIP3 acts in intracellular sterol transport [mutant phenotype: PMID 26001273]
- SIP3 acts in positive regulation of transcription by RNA polymerase II [direct assay: PMID 8127709]
- SIP3 has transcription coregulator activity [direct assay: PMID 8127709]
Other statements:
- SIP3 (located in cortical endoplasmic reticulum) [direct assay: PMID 26001273]
- SIP3 (located in cytoplasm) [high throughput direct assay: PMID 22842922]
- SIP3 (located in endoplasmic reticulum) [high throughput direct assay: PMID 26928762]
- SIP3 (located in plasma membrane) [high throughput direct assay: PMID 22842922]